A biochemical reaction

Equation:
6-Deoxotyphasterol + NADPH + H+ + Oxygen <=> 6-Deoxocastasterone + NADP+ + H2O

Compounds:
H2O (C00001, H2O)
NADPH (C00005, C21H30N7O17P3)
NADP+ (C00006, C21H29N7O17P3)
Oxygen (C00007, O2)
H+ (C00080, H)
6-Deoxotyphasterol (C15801, C28H50O3)
6-Deoxocastasterone (C15802, C28H50O4)

Substrate-product pairs:
6-Deoxotyphasterol / 6-Deoxocastasterone (RC00661)

Pathways:
Brassinosteroid biosynthesis (map00905)
Metabolic pathways (map01100)
Biosynthesis of secondary metabolites (map01110)

Modules:
Castasterone biosynthesis, campesterol => castasterone (M00371)

This reaction is 6-deoxotyphasterol,NADPH:oxygen oxidoreductase (2alpha-hydroxylating).
KEGG reaction R07474

Enzymes:
(EC 1.14.-.-)

Orthologs:
typhasterol/6-deoxotyphasterol 2alpha-hydroxylase (CYP92A6, K20623)
